Pathway figure: Simplified diagram of the TLR-mediated and interferon (IFN)-mediated immunity in response to viruses
Paper: Proteomics in Immunity and Herpes Simplex Encephalitis. Rebeca Pérez de Diego, et al. Expert Rev Proteomics. ;11(1):21-29. PMC4070007, F1
Possible Homo sapiens genes, matched automatically to the figure's text: TERT, TLR3, IRAK4, TRAF3, IRF7, IRF3

Caption: A simplified diagram of the TLR-mediated and interferon (IFN)-mediated immunity in response to viruses. TLR3 is located in the endoplasmic reticulum (ER) and in endosomes, where it recognizes double-stranded RNA produced during the replication of most viruses. Activation of TLR3 induces activation of IRF-3 and NF- κ B via the TRIF adaptor, and the production of IFN-α/β and/or - λ. UNC-93B is required for the trafficking of TLR3, TLR7, TLR8 and TLR9 from the ER to the endosomal compartment. Proteins of the TLR3 pathway for which genetic mutation have been identified and associated with susceptibility to Herpes simplex virus-1 encephalitis (TLR3, TRIF, UNC-93B, TRAF3 and TBK1) are depicted in blue.
